Reaction: alpha-Amino acid + H2O + Oxygen <=> 2-Oxo acid + Ammonia + Hydrogen peroxide
KEGG reaction R06124

Equation:
alpha-Amino acid + H2O + Oxygen <=> 2-Oxo acid + Ammonia + Hydrogen peroxide

Compounds:
- H2O (C00001, H2O)
- Oxygen (C00007, O2)
- Ammonia (C00014, NH3)
- Hydrogen peroxide (C00027, H2O2)
- 2-Oxo acid (C00161, C2HO3R)
- alpha-Amino acid (C05167, C2H4NO2R)

Substrate-product pairs:
- 2-Oxo acid / alpha-Amino acid (RC00025)
- Oxygen / Hydrogen peroxide (RC02755)

Enzymes:
- D-aspartate oxidase (EC 1.4.3.1)
- L-glutamate oxidase (EC 1.4.3.11)
- L-amino-acid oxidase (EC 1.4.3.2)
- D-amino-acid oxidase (EC 1.4.3.3)
- D-glutamate oxidase (EC 1.4.3.7)

Comment:
- general reaction
